MNXR113729: reaction in the MetaNetX namespace

Reaction: terpendole K (MNXM109210) = terpendole C (MNXM1100328)
Not balanced or not checked.
Compounds:
- terpendole K (MNXM109210; chebi:66210), C32H39NO5, charge 0, SMILES CC(C)=C[C@H]1O[C@H]2[C@H]3O[C@@]34C(=CC[C@@]3(C)[C@@]4(O)CC[C@H]4CC5=C(NC6=C5C=CC=C6)[C@@]43C)O[C@@H]2C(C)(C)O1
- terpendole C (MNXM1100328; chebi:144410), C32H41NO5, charge 0, SMILES CC(C)=C[C@H]1O[C@H]2[C@H]3O[C@@]34[C@H](CC[C@@]3(C)[C@@]4(O)CC[C@H]4CC5=C(NC6=C5C=CC=C6)[C@@]43C)O[C@@H]2C(C)(C)O1

The same reaction in each source database:
- KEGG R10382: Terpendole C <=> Terpendole K
- ModelSEED rxn40197: Terpendole C = 2 H+ + Terpendole K
